Caption: K-ATP channels and vascular tone. ATP-sensitive potassium (KATP) channels are cell membrane metabolic sensors that affect membrane excitability depending on the cellular energetic status. In normal conditions, the CK pathway is much more expressed than the AK one. A sufficient intracellular ATP concentration keeps the KATP channel closed. Hypoxia determines the activation of the AK pathway with an increase of AMP-K which opens the KATP channels. A K+ outflow causes hyperpolarization and, consequently, Ca2+ channel closing. The low intracellular Ca2+ concentration causes vasodilation. AK: Adenylate kinase ADP: Adenosine diphosphate; AMP-K: AMP-activated protein kinase; CK: Creatine kinase; PCr: Phosphocreatine.
Paper: Diabetes Mellitus and Ischemic Heart Disease: The Role of Ion Channels. Paolo Severino, et al. Int J Mol Sci. 2018 Mar;19(3):802. PMC5877663, F1
Pathway figure: K-ATP channels and vascular tone
